Canonical and non-canonical Wnt signaling pathways
Wnt Signaling Cascades and Their Role in Coronary Artery Health and Disease. Nadisha Weerackoon, et al. J Cell Signal. ;2(1):52-62. PMC8098721, F1

(A) In canonical Wnt signaling, binding of Wnt ligands to Fzd receptors and LRP co-receptors activates the canonical pathway. CK1α and GSK3β phosphorylate LRP receptors which activate DVL. β-catenin is phosphorylated in the absence of Wnt ligands by the protein destruction complex comprising of Axin, APC and GSK3β, CK1α, PP2A and β-TrCP. The destruction complex is inactivated by DVL and β-catenin accumulation and translocation to the nucleus occurs. In the nucleus, β-catenin forms a complex with LEF and TCF. Downstream target genes PPAR-γ, CCAAT/(C/EBPα), VEGF, TCF-4 and BMP2 are transcribed via the TCF/LEF promoter, due to increased β-catenin. (B) In non-canonical Wnt signaling, Wnt binds to Fzd receptors and RYK/ROR coreceptors to activate DVL. DVL binds and activates GTPase Rho ad Ras-related C3 Botulinum toxin substrate and JNK which regulate downstream genes via AP-1 including TNF-α, MCP-1, and IL-6. (C) The Wnt/Ca2+pathway involves G-protein and PLC activation via Wnt signals with FZD in the dearth of LRP5/6. Increased intracellular Ca2+ occurs and PKC is activated. Downstream target genes (including IL-6, IL-4 and fibronectin) are activated via T cell promoter. Due to Ca2+dependent calmodulin kinase activation β-catenin activation is suppressed. Frizzled (Fzd); Dishevelled (DVL); low-density lipoprotein receptor 5/6 (LRP5/6); adenomatous polyposis coli (APC); glycogen synthase kinase (GSK)-3β; protein phosphatase 2A (PP2A); Casein Kinase 1 (CK1); Beta transducin repeats-containing protein (β-TrCP); T cell factor/lymphocyte enhancer factor (TCF/LEF); Dickkopf (Dkk); Peroxisome proliferator-activated receptor gamma (PPAR-γ); CCAAT-enhancer-binding protein alpha (C/EBPα); vascular endothelial growth factor (VEGF); Bone morphogenic protein 2 (BMP2); creb binding protein (CBP); receptor tyrosine kinase (RYK); receptor tyrosine kinase-like orphan receptor (ROR); Ras-related C3 Botulinum toxin substrate (Ras); Wnt/Jun N-terminal kinase (JNK), Tumor necrosis factor alpha (TNF-α); monocyte chemotactic protein-1 (MCP-1); Interleukin-6 (IL-6); protein kinase C (PKC); phospholipase C (PLC); Ca2+/calmodulin-dependent protein kinase (CAMKII); nuclear factor of activated T-cells (NFAT).

Automatic matches of the figure's words to Homo sapiens gene names (unchecked): RNF43, ZNRF3, APC, GSK3B, LRP6, LRP5, CTNNB1, DKK4, DKK1, DKK2, DKK3, WIF1, BMP2, CCND1, NOTUM, RHO
Automatic matches of the figure's words to Mus musculus gene names (unchecked): Rnf43, Znrf3, Apc, Lrp6, Lrp5, Ctnnb1, Dkk4, Dkk1, Dkk2, Dkk3, Wif1, Bmp2, Ccnd1, Notum, ras, Rho
